MNXR203832: reaction in the MetaNetX namespace

Reaction: L-leucine + CO2 + NH4(+) = N-carbamoyl-L-leucine + 2 H(+) + H2O
Mass and charge balanced.
Compounds:
- L-leucine (MNXM1106761; chebi:57427), C6H13NO2, charge 0, SMILES CC(C)C[C@H]([NH3+])C(=O)[O-]
- CO2 (MNXM13; chebi:16526), CO2, charge 0, SMILES O=C=O
- NH4(+) (MNXM729302; chebi:28938), H4N, charge 1, SMILES [H][N+]([H])([H])[H]
- N-carbamoyl-L-leucine (MNXM1412845; chebi:233553), C7H13N2O3, charge -1, SMILES CC(C)C[C@H](NC(N)=O)C(=O)[O-]
- H(+) (MNXM1; mnx:PROTON), H, charge 1, SMILES [H+]
- H2O (WATER; mnx:WATER), H2O, charge 0, SMILES [H]O[H]

The same reaction in each source database:
- Rhea 84019: N-carbamoyl-L-leucine + H2O + 2 H(+) = L-leucine + NH4(+) + CO2
